Pathway figure: Flavonoids downregulate mdr1 expression through wnt/Beta-catenin signaling pathway
Paper: Flavonoids modulate multidrug resistance through wnt signaling in P-glycoprotein overexpressing cell lines. S. Mohana, et al. BMC Cancer. 2018;18:1168. PMC6260573, Fig. 7
Automatic matches of the figure's words to Homo sapiens gene names (unchecked): FZD1, LRP6, APC, CTNNB1

Caption: Flavonoids downregulate mdr1 expression through wnt/β-catenin signaling pathway
